L-threonine biosynthesis in Streptococcus pneumoniae (strain CGSP14)

Class: Amino-acid biosynthesis

Sub-pathway: L-threonine from L-aspartate
Step 4 of 5: Homoserine kinase, gene thrB (SPCG_1349), UniProt B2IQH7, EC 2.7.1.39
  L-homoserine + ATP = O-phospho-L-homoserine + ADP + H(+) [RHEA:13985]
  Location: Cytoplasm
  Function: Catalyzes the ATP-dependent phosphorylation of L-homoserine to L-homoserine phosphate.
  Evidence for the pathway: by sequence model
